# AIRE (autoimmune regulator)

Organism: Homo sapiens
Source: PhosphoSitePlus regulatory sites

Modified sites with a known effect (2):
- T68 phosphorylation: ALLSWLLtQDSTAIL | domain HSR | function: protein degradation; molecular association, regulation; ubiquitination | process: transcription, induced | protein binding: FBXO3 (induced) | PMID 17997173; 27365398
- S156 phosphorylation: RGTASPGsQLKAKPP | function: protein degradation; molecular association, regulation; ubiquitination | process: transcription, induced | protein binding: FBXO3 (induced) | PMID 17997173; 27365398

Protein type: Transcription factor
UniProt: O43918
